Automatic matches of the figure's words to Homo sapiens gene names (unchecked): LATS2, LATS1, OGT, FZD4, JCAD, RHO

Caption: YAP/TAZ functions in metabolic heterogeneity. YAP/TAZ operate as nuclear and transcriptional mediators in different metabolic pathways during cancer, which results in increased tumor invasion, tumor progression and metastasis. (A) When YAP/TAZ activity is stimulated, the cell increases its glucose demand to promote glycolysis; the PFK1 enzyme is the coordinator of this interaction, considering that it regulates the stability of the union of the YAP/TAZ/TEAD complex in the cellular nucleus. (B) In terms of lipid metabolism, the release of free fatty acids induces the expression of the JCAD protein, while transcription of YAP occurs simultaneously through its dephosphorylation and union to the LATS2 domain. Consequently, translocation of YAP at the nuclear level, activation of the transcriptional module and transcription of target genes ensue. (C) The metabolism of mevalonate regulates the activity of YAP/TAZ through the production of geranyl pyrophosphate, which activates the Rho GTPase, which in turn dephosphorylates YAP/TAZ, promoting its accumulation in the cell nucleus and the transcription of its target genes. On the other hand, high levels of mevalonic acid boost the oncogenic activity of YAP /TAZ through the transcription of SREBP induced by the mutation of its cofactor p53. YAP: Yes-associated protein; TAZ: Transcriptional coactivator with PDZ-binding motif; PFK1: Phosphofructokinase 1; TEAD: Transcriptional enhanced associate domain; HBP: Hexosamine biosynthesis pathway; OGT: O-linked b-N-acetylglucosamine transferase; MG: Methylglyoxal; LATS: Large tumor suppressor kinase; HSP90: Heat shock protein 90; FZD4: Frizzled Class Receptor 4; JCAD: Junctional Cadherin 5 Associated; HMG-CoA: 3-hydroxy-3-methylglutaryl coenzyme A; GGPP: Geranylgeranyl pyrophosphate; SREBP: Sterol regulatory element binding protein; CTGF: Connective tissue growth factor; CYR61: Cysteine-rich angiogenic inducer 61.
Paper: The YAP/TAZ Signaling Pathway in the Tumor Microenvironment and Carcinogenesis: Current Knowledge and Therapeutic Promises. Ángel Ortega, et al. Int J Mol Sci. 2022 Jan;23(1):430. PMC8745604, F3
Pathway figure: YAP/TAZ Signaling Pathway in the Tumor Microenvironment and Carcinogenesis: Current Knowledge and Therapeutic Promises
